# TMC1
Organism: Homo sapiens
Identifier: Q8TDI8
Protein name: Transmembrane channel-like protein 1

Regulation collected from pathway and interaction resources:
CIB2 (Calcium and integrin-binding family member 2) activates TMC1 [SIGNOR; PMID 28663585]
PCDH15 (Protocadherin-15) activates TMC1 [SIGNOR; PMID 25114259]

Intercellular roles and location: extracellular, ion channel, plasma membrane, transmembrane, transporter